# MET
Organism: Homo sapiens
Source: Raredon 2019

Ligand -> receptor pairs (+ joins subunits):
HGF -> MET
SEMA4D -> MET
SEMA5A -> MET

Ligand-side genes: HGF (Hepatocyte growth factor); SEMA4D (Semaphorin-4D); SEMA5A (Semaphorin-5A)
Receptor genes: MET (Hepatocyte growth factor receptor)